ganglioside GM1 (d18:1(4E)/18:0) (cpd40347) in ModelSEED biochemistry

formula C73H130N3O31, charge -1; SMILES CCCCCCCCCCCCC/C=C/[C@@H](O)[C@H](CO[C@@H]1O[C@H](CO)[C@@H](O[C@@H]2O[C@H](CO)[C@H](O[C@@H]3O[C@H](CO)[C@H](O)[C@H](O[C@@H]4O[C@H](CO)[C@H](O)[C@H](O)[C@H]4O)[C@H]3NC(C)=O)[C@H](O[C@]3(C(=O)[O-])C[C@H](O)[C@@H](NC(C)=O)[C@H]([C@H](O)[C@H](O)CO)O3)[C@H]2O)[C@H](O)[C@H]1O)NC(=O)CCCCCCCCCCCCCCCCC; InChIKey QPJBWNIQKHGLAU-IQZHVAEDSA-M

Synonyms: GM1 ganglioside(1-); alpha-Neu5Ac-(2->3)-[beta-D-Gal-(1->3)-beta-D-GalNAc-(1->4)]-beta-D-Gal-(1->4)-beta-D-Glc-(1<->1')-N-stearoylsphingosine(1-); monosialoganglioside GM1

ChEBI 73110

Formed in:
- CMP-N-acetylneuraminate + ganglioside GA1 (d18:1(4E)/18:0) <=> CMP + H+ + ganglioside GM1 (d18:1(4E)/18:0) (rxn51441)
- H2O + ganglioside GD1b(d18:1(4E)/18:0) => Neu5Ac + ganglioside GM1 (d18:1(4E)/18:0) (rxn52562)
Consumed in:
- H2O + ganglioside GM1 (d18:1(4E)/18:0) <=> Galactose + ganglioside GM2 (d18:1(4E)/18:0) (rxn52543)
- CMP-N-acetylneuraminate + ganglioside GM1 (d18:1(4E)/18:0) <=> CMP + H+ + ganglioside GD1a (18:1(4E)/18:0) (rxn52583)